One subsystem of Escherichia coli str. B substr. BL21(DE3) (BioModels MODEL2408040002), a genome-scale metabolic model of Escherichia coli: 9 reactions and 12 genes.
The model assigns no subsystems; reactions are grouped by the KEGG pathway of their KEGG reaction, so a group may be only a fragment of its pathway.

- Chorismate → Isochorismate in the cytosol. Isochorismate synthase (EC 5.4.4.2), encoded by entC [ECD_00560]. Rhea 18985, 18986; KEGG R01717; MetaNetX MNXR100784.
- Chorismate ⇌ Isochorismate in the cytosol. Isochorismate synthase (EC 5.4.4.2), encoded by menF [ECD_02192]. Rhea 18985, 18986; KEGG R01717; MetaNetX MNXR100784.
- 2-Oxoglutarate + H+ + Isochorismate → 2-succinyl-5-enolpyruvyl-6-hydroxy-3-cyclohexene-1-carboxylate + CO2 in the cytosol. 2-succinyl-5-enolpyruvyl-6-hydroxy-3-cyclohexene-1-carboxylate synthase (EC 2.2.1.9), encoded by menD [ECD_02191]. Rhea 25593, 25594; KEGG R08165; MetaNetX MNXR104329.
- 2-Octaprenyl-6-hydroxyphenol + S-Adenosyl-L-methionine → 2-Octaprenyl-6-methoxyphenol + S-Adenosyl-L-homocysteine + H+ in the cytosol. 2-octaprenyl-6-hydroxyphenol methylase (EC 2.1.1.222), encoded by ubiG [ECD_02158]. Rhea 27770, 27771; KEGG R04988; MetaNetX MNXR102170.
- Chorismate → 4-Hydroxybenzoate + Pyruvate in the cytosol. Chorismate pyruvate lyase (EC 4.1.3.40), encoded by ubiC [ECD_03911] or pabC [ECD_01092]. Rhea 16505, 16506; KEGG R01302; MetaNetX MNXR96711.
- 4-Hydroxybenzoate + All-trans-Octaprenyl diphosphate → 3-Octaprenyl-4-hydroxybenzoate + Diphosphate in the cytosol. Hydroxybenzoate octaprenyltransferase (EC 2.5.1.39), encoded by ubiA [ECD_03912]. Rhea 27782, 27783; KEGG R05615; MetaNetX MNXR100566.
- 3-Octaprenyl-4-hydroxybenzoate + H+ → 2-Octaprenylphenol + CO2 in the cytosol. Octaprenyl-hydroxybenzoate decarboxylase (EC 4.1.1.98), encoded by ubiD [ECD_03734]. Rhea 27778, 27779; KEGG R04986; MetaNetX MNXR102201.
- 2-Oxoglutarate + L-Tyrosine ⇌ 3-(4-Hydroxyphenyl)pyruvate + L-Glutamate in the cytosol. Tyrosine transaminase (EC 2.6.1.1, 2.6.1.5, 2.6.1.57, 2.6.1.9), encoded by aspC [ECD_00932] or tyrB [ECD_03926] or ilvE [ECD_03648]. Rhea 15093, 15094; KEGG R00734; MetaNetX MNXR105000.
- ATP + Coenzyme A + O-Succinylbenzoate → AMP + Diphosphate + O-Succinylbenzoyl-CoA in the cytosol. O-succinylbenzoate-CoA ligase (EC 6.2.1.26), encoded by menE [ECD_02187]. Rhea 17009, 17010; KEGG R04030; MetaNetX MNXR104612.

Subsystem: Ubiquinone and other terpenoid-quinone biosynthesis